Reaction: NADH (MNXM10) + H(+) (MNXM1) + O2 (MNXM735438) + 3beta-Hydroxy-4beta-hydroxymethyl-4alpha-methylsteroid (MNXM814740) = 3beta-Hydroxy-4beta-formyl-4alpha-methylsteroid (MNXM814741) + NAD(+) (MNXM8) + 2 H2O (WATER)
Mass and charge balanced.
Compounds:
- NADH (MNXM10; chebi:57945), C21H27N7O14P2, charge -2, SMILES NC(=O)C1=CN([C@@H]2O[C@H](COP(=O)([O-])OP(=O)([O-])OC[C@H]3O[C@@H](N4C=NC5=C4N=CN=C5N)[C@H](O)[C@@H]3O)[C@@H](O)[C@H]2O)C=CC1
- H(+) (MNXM1; mnx:PROTON), H, charge 1, SMILES [H+]
- O2 (MNXM735438; chebi:15379), O2, charge 0, SMILES O=O
- 3beta-Hydroxy-4beta-hydroxymethyl-4alpha-methylsteroid (MNXM814740; keggC:C22104), C21H36O2, charge 0, SMILES CC12CCCC1C1CCC3C(C)(CC[C@H](O)[C@]3(C)CO)C1CC2
- 3beta-Hydroxy-4beta-formyl-4alpha-methylsteroid (MNXM814741; keggC:C22105), C21H34O2, charge 0, SMILES CC12CCCC1C1CCC3C(C)(CC[C@H](O)[C@]3(C)C=O)C1CC2
- NAD(+) (MNXM8; chebi:57540), C21H26N7O14P2, charge -1, SMILES NC(=O)C1=CC=C[N+]([C@@H]2O[C@H](COP(=O)([O-])OP(=O)([O-])OC[C@H]3O[C@@H](N4C=NC5=C4N=CN=C5N)[C@H](O)[C@@H]3O)[C@@H](O)[C@H]2O)=C1
- H2O (WATER; mnx:WATER), H2O, charge 0, SMILES [H]O[H]

The same reaction in each source database:
- KEGG: 3beta-Hydroxy-4beta-hydroxymethyl-4alpha-methylsteroid + NADH + H+ + Oxygen <=> 3beta-Hydroxy-4beta-formyl-4alpha-methylsteroid + NAD+ + 2 H2O

Names: 3beta-hydroxy-4beta-hydroxymethyl-4alpha-methylsteroid,NADH:oxygen oxidoreductase; 4beta-methylsterol monooxygenase
EC numbers: 1.14.13.246 (4beta-methylsterol monooxygenase)
Source identifiers: KEGG R12358
MetaNetX MNXR163795
